# CPK

Organism: Sinapis alba OX=3728
Source: iPTMnet
Note: the organism is that of the substrates

Substrates (phosphorylation sites) (1):
- P30232: S8 (UniProt); PMID 8836771
